Adenosylcobalamin biosynthesis in Nocardioides sp. (strain ATCC BAA-499 / JS614)

Class: Cofactor biosynthesis

Sub-pathway: adenosylcobalamin from cob(II)yrinate a,c-diamide
Step 7 of 7: Adenosylcobinamide-GDP ribazoletransferase, gene cobS (Noca_2511), UniProt A1SJN0, EC 2.7.8.26
  alpha-ribazole + adenosylcob(III)inamide-GDP = adenosylcob(III)alamin + GMP + H(+) [RHEA:16049]
  alpha-ribazole 5'-phosphate + adenosylcob(III)inamide-GDP = adenosylcob(III)alamin 5'-phosphate + GMP + H(+) [RHEA:23560]
  Cofactors: Mg(2+)
  Location: Cell membrane; Multi-pass membrane protein
  Function: Joins adenosylcobinamide-GDP and alpha-ribazole to generate adenosylcobalamin (Ado-cobalamin). Also synthesizes adenosylcobalamin 5'-phosphate from adenosylcobinamide-GDP and alpha-ribazole 5'-phosphate.
  Evidence for the pathway: by sequence model
